Porphyrin metabolism in Corynebacterium striatum
Subsystem of iCstr1197FB23 (BioModels MODEL2304270003), a genome-scale metabolic model of Corynebacterium striatum. It holds 16 reactions and 16 genes.

1. Ferrochelatase, EC 4.99.1.1
   Fe2+ + Protoporphyrin -> 2 H+ + Protoheme C34H30FeN4O4  (default)
   Genes: I6J27_09675

2. Heme O synthase, EC 2.5.1.-
   Farnesyl diphosphate + H2O + Protoheme C34H30FeN4O4 -> Heme O C49H56FeN4O5 + Diphosphate  (default)
   Genes: I6J27_09805

3. Ferroxidase, EC 1.16.3.1
   4 Fe2+ + 4 H+ + O2 -> 4 Iron (Fe3+) + 2 H2O  (default)
   Genes: I6J27_02985 or I6J27_11585

4. L threonine kinase, EC 2.7.1.177
   ATP + L-Threonine -> ADP + H+ + L-Threonine O-3-phosphate  (default)
   Genes: I6J27_03080

5. Coproporphyrinogen oxidase (O2 required), EC 1.3.3.3
   Coproporphyrinogen III + 2 H+ + O2 -> 2 CO2 + 2 H2O + Protoporphyrinogen IX  (default)
   Genes: I6J27_06610

6. Oxygen Independent coproporphyrinogen-III oxidase, EC 1.3.98.3, 1.3.99.22
   2 S-Adenosyl-L-methionine + Coproporphyrinogen III -> 2 CO2 + 2 5'-Deoxyadenosine + 2 L-Methionine + Protoporphyrinogen IX  (default)
   Genes: I6J27_06610

7. Glutamate-1-semialdehyde aminotransferase, EC 5.4.3.8
   L-Glutamate 1-semialdehyde <-> 5-Amino-4-oxopentanoate  (default)
   Genes: I6J27_00865

8. Porphobilinogen synthase, EC 4.2.1.24
   2 5-Amino-4-oxopentanoate -> 2 H2O + H+ + Porphobilinogen  (default)
   Genes: I6J27_00935

9. Hydroxymethylbilane synthase, EC 2.5.1.61, 4.3.1.8
   H2O + 4 Porphobilinogen -> Hydroxymethylbilane + 4 Ammonium  (default)
   Genes: I6J27_00945

10. Uroporphyrinogen-III synthase, EC 4.2.1.75
   Hydroxymethylbilane -> H2O + Uroporphyrinogen III  (default)
   Genes: I6J27_00940

11. Uroporphyrinogen methyltransferase, EC 2.1.1.107
   2 S-Adenosyl-L-methionine + Uroporphyrinogen III -> 2 S-Adenosyl-L-homocysteine + Dihydrosirohydrochlorin + H+  (default)
   Genes: I6J27_12650

12. Sirohydrochlorin dehydrogenase (NAD), EC 1.3.1.76
   Dihydrosirohydrochlorin + NAD+ -> 2 H+ + NADH + Sirohydrochlorin  (default)
   Genes: I6J27_12650

13. Sirohydrochlorin ferrochelatase, EC 4.99.1.4
   Fe2+ + Sirohydrochlorin -> 2 H+ + Siroheme C42H36FeN4O16  (default)
   Genes: I6J27_12650 or I6J27_12660

14. Uroporphyrinogen decarboxylase (uroporphyrinogen III), EC 4.1.1.37
   4 H+ + Uroporphyrinogen III -> 4 CO2 + Coproporphyrinogen III  (default)
   Genes: I6J27_00920

15. Glutamyl-tRNA reductase, EC 1.2.1.70
   L-Glutamyl-tRNA(Glu) + H+ + NADPH -> L-Glutamate 1-semialdehyde + NADP+ + TRNA (Glu)  (default)
   Genes: I6J27_00950

16. Glutamyl-tRNA synthetase, EC 6.1.1.17, 6.1.1.24
   ATP + L-Glutamate + TRNA (Glu) -> AMP + L-Glutamyl-tRNA(Glu) + Diphosphate  (default)
   Genes: I6J27_10200 or I6J27_02170